Candidate Homo sapiens genes, from OCR of the figure and alias matching: CP, MT-TA, PTCSC1, ANGPT4

Caption: Ingenuity Pathway Analysis (IPA) of differential metabolites in POD 7 between GIK and TPN. Analysis based on comparison of TPN versus GIK in POD 7. Merged network combining primary signaling related to the differential metabolites expressed in the ingenuity pathway analysis. Rectangle represented elevated (red) or decreased (green) metabolites. The peripheral represented metabolic pathways. The central circle represented signaling complex or group. The full and dotted line represented direct (full) and indirect (dotted) correlation to signaling. The full line in purple represented the direct correlation between metabolic pathways and metabolites.
Paper: Plasma metabolomics of early parenteral nutrition followed with enteral nutrition in pancreatic surgery patients. Zhengyu Jiang, et al. Sci Rep. 2019;9:18846. PMC6906312, F6
Pathway figure: Ingenuity Pathway Analysis (IPA) of differential metabolites in POD 7 between GIK and TPN
